Curated chemical-gene interactions, Comparative Toxicogenomics Database (part 9 of 20)
Organism: Mus musculus

- [Air Pollutants results in increased abundance of [Ozone co-treated with the compound]] which results in decreased expression of HCLS1 mRNA (PMID 34911549)
- [Air Pollutants results in increased abundance of [Ozone co-treated with the compound]] which results in increased expression of HCN1 mRNA (PMID 34911549)
- [Air Pollutants results in increased abundance of [Ozone co-treated with the compound]] which results in increased expression of HCN4 mRNA (PMID 34911549)
- [Air Pollutants results in increased abundance of [Ozone co-treated with the compound]] which results in decreased expression of HDAC11 mRNA (PMID 34911549)
- [Air Pollutants results in increased abundance of [Ozone co-treated with the compound]] which results in increased expression of HDC mRNA (PMID 34911549)
- [Air Pollutants results in increased abundance of [Ozone co-treated with the compound]] which results in increased expression of HDGF mRNA (PMID 34911549)
- [Air Pollutants results in increased abundance of [Ozone co-treated with the compound]] which results in decreased expression of HDGFL3 mRNA (PMID 34911549)
- [Air Pollutants results in increased abundance of [Ozone co-treated with the compound]] which results in increased expression of HEBP1 mRNA (PMID 34911549)
- [Air Pollutants results in increased abundance of [Ozone co-treated with the compound]] which results in increased expression of HECW1 mRNA (PMID 34911549)
- [Air Pollutants results in increased abundance of [Ozone co-treated with the compound]] which results in decreased expression of HECW2 mRNA (PMID 34911549)
- [Air Pollutants results in increased abundance of [Ozone co-treated with the compound]] which results in decreased expression of HEG1 mRNA (PMID 34911549)
- [Air Pollutants results in increased abundance of [Ozone co-treated with the compound]] which results in increased expression of HELLS mRNA (PMID 34911549)
- [Air Pollutants results in increased abundance of [Ozone co-treated with the compound]] which results in decreased expression of HELZ2 mRNA (PMID 34911549)
- [Air Pollutants results in increased abundance of [Ozone co-treated with the compound]] which results in increased expression of HEMK1 mRNA (PMID 34911549)
- [Air Pollutants results in increased abundance of [Ozone co-treated with the compound]] which results in increased expression of HEPACAM mRNA (PMID 34911549)
- [Air Pollutants results in increased abundance of [Ozone co-treated with the compound]] which results in decreased expression of HEPACAM2 mRNA (PMID 34911549)
- [Air Pollutants results in increased abundance of [Ozone co-treated with the compound]] which results in decreased expression of HEPH mRNA (PMID 34911549)
- [Air Pollutants results in increased abundance of [Ozone co-treated with the compound]] which results in decreased expression of HERPUD1 mRNA (PMID 34911549)
- [Air Pollutants results in increased abundance of [Ozone co-treated with the compound]] which results in decreased expression of HES2 mRNA (PMID 34911549)
- [Air Pollutants results in increased abundance of [Ozone co-treated with the compound]] which results in increased expression of HES6 mRNA (PMID 34911549)
- [Air Pollutants results in increased abundance of [Ozone co-treated with the compound]] which results in decreased expression of HEY1 mRNA (PMID 34911549)
- [Air Pollutants results in increased abundance of [Ozone co-treated with the compound]] which results in decreased expression of HFE mRNA (PMID 34911549)
- [Air Pollutants results in increased abundance of [Ozone co-treated with the compound]] which results in decreased expression of HIF3A mRNA (PMID 34911549)
- [Air Pollutants results in increased abundance of [Ozone co-treated with the compound]] which results in decreased expression of HILPDA mRNA (PMID 34911549)
- [Air Pollutants results in increased abundance of [Ozone co-treated with the compound]] which results in increased expression of HINT1 mRNA (PMID 34911549)
- [Air Pollutants results in increased abundance of the compound] which results in increased expression of HIPK2 mRNA (PMID 34911549)
- [Air Pollutants results in increased abundance of [Ozone co-treated with the compound]] which results in increased expression of HIRIP3 mRNA (PMID 34911549)
- [Air Pollutants results in increased abundance of the compound] which results in increased expression of HK3 mRNA (PMID 34911549)
- [Air Pollutants results in increased abundance of [Ozone co-treated with the compound]] which results in decreased expression of HLF mRNA (PMID 34911549)
- [Air Pollutants results in increased abundance of [Ozone co-treated with the compound]] which results in decreased expression of HMBOX1 mRNA (PMID 34911549)
- [Air Pollutants results in increased abundance of [Ozone co-treated with the compound]] which results in decreased expression of HMCN1 mRNA (PMID 34911549)
- [Air Pollutants results in increased abundance of [Ozone co-treated with the compound]] which results in increased expression of HMGA1 mRNA (PMID 34911549)
- [Air Pollutants results in increased abundance of [Ozone co-treated with the compound]] which results in increased expression of HMGB2 mRNA (PMID 34911549)
- [Air Pollutants results in increased abundance of [Ozone co-treated with the compound]] which results in increased expression of HMGB3 mRNA (PMID 34911549)
- [the compound results in increased abundance of Particulate Matter] which results in increased expression of HMGCR mRNA (PMID 37981204)
- [Air Pollutants results in increased abundance of [Ozone co-treated with the compound]] which results in decreased expression of HMGCS2 mRNA (PMID 34911549)
- [Air Pollutants results in increased abundance of [Ozone co-treated with the compound]] which results in increased expression of HMGN2 mRNA (PMID 34911549)
- [Air Pollutants results in increased abundance of [Ozone co-treated with the compound]] which results in increased expression of HMMR mRNA (PMID 34911549)
- [Air Pollutants results in increased abundance of [Ozone co-treated with the compound]] which results in increased expression of HMOX1 mRNA (PMID 34911549)
- [Air Pollutants results in increased abundance of the compound] which results in increased expression of HMOX1 mRNA (PMID 34911549)
- [the compound co-treated with Ozone] results in increased expression of HMOX1 mRNA (PMID 36303316)
- [Air Pollutants results in increased abundance of [Ozone co-treated with the compound]] which results in increased expression of HNRNPA1 mRNA (PMID 34911549)
- [the compound results in increased abundance of Particulate Matter] which results in increased expression of HNRNPD mRNA (PMID 37981204)
- [Air Pollutants results in increased abundance of [Ozone co-treated with the compound]] which results in increased expression of HOMER2 mRNA (PMID 34911549)
- [Air Pollutants results in increased abundance of [Ozone co-treated with the compound]] which results in increased expression of HOOK1 mRNA (PMID 34911549)
- [Air Pollutants results in increased abundance of [Ozone co-treated with the compound]] which results in decreased expression of HOXB3 mRNA (PMID 34911549)
- [Air Pollutants results in increased abundance of [Ozone co-treated with the compound]] which results in decreased expression of HOXB5 mRNA (PMID 34911549)
- [Air Pollutants results in increased abundance of [Ozone co-treated with the compound]] which results in increased expression of HP mRNA (PMID 34911549)
- [Air Pollutants results in increased abundance of [Ozone co-treated with the compound]] which results in decreased expression of HPCAL4 mRNA (PMID 34911549)
- [Air Pollutants results in increased abundance of [Ozone co-treated with the compound]] which results in increased expression of HPDL mRNA (PMID 34911549)
- [Air Pollutants results in increased abundance of [Ozone co-treated with the compound]] which results in increased expression of HPF1 mRNA (PMID 34911549)
- [Air Pollutants results in increased abundance of [Ozone co-treated with the compound]] which results in decreased expression of HPGD mRNA (PMID 34911549)
- [Air Pollutants results in increased abundance of [Ozone co-treated with the compound]] which results in increased expression of HPGDS mRNA (PMID 34911549)
- [Air Pollutants results in increased abundance of [Ozone co-treated with the compound]] which results in decreased expression of HPSE mRNA (PMID 34911549)
- [Air Pollutants results in increased abundance of [Ozone co-treated with the compound]] which results in increased expression of HPX mRNA (PMID 34911549)
- [Air Pollutants results in increased abundance of [Ozone co-treated with the compound]] which results in decreased expression of HR mRNA (PMID 34911549)
- [Air Pollutants results in increased abundance of [Ozone co-treated with the compound]] which results in increased expression of HRAS mRNA (PMID 34911549)
- [Air Pollutants results in increased abundance of [Ozone co-treated with the compound]] which results in increased expression of HROB mRNA (PMID 34911549)
- [Air Pollutants results in increased abundance of [Ozone co-treated with the compound]] which results in decreased expression of HS3ST1 mRNA (PMID 34911549)
- [Air Pollutants results in increased abundance of [Ozone co-treated with the compound]] which results in decreased expression of HSD11B1 mRNA (PMID 34911549)
- [Air Pollutants results in increased abundance of [Ozone co-treated with the compound]] which results in increased expression of HSD11B2 mRNA (PMID 34911549)
- [Air Pollutants results in increased abundance of [Ozone co-treated with the compound]] which results in increased expression of HSD17B7 mRNA (PMID 34911549)
- [Air Pollutants results in increased abundance of [Ozone co-treated with the compound]] which results in increased expression of HSP90AA1 mRNA (PMID 34911549)
- [Air Pollutants results in increased abundance of [Ozone co-treated with the compound]] which results in decreased expression of HSPA12A mRNA (PMID 34911549)
- [Air Pollutants results in increased abundance of [Ozone co-treated with the compound]] which results in decreased expression of HSPA12B mRNA (PMID 34911549)
- [Air Pollutants results in increased abundance of the compound] which results in increased expression of HSPA1A mRNA (PMID 34911549)
- [Air Pollutants results in increased abundance of the compound] which results in increased expression of HSPA1B mRNA (PMID 34911549)
- [Air Pollutants results in increased abundance of [Ozone co-treated with the compound]] which results in increased expression of HSPA8 mRNA (PMID 34911549)
- [Air Pollutants results in increased abundance of the compound] which results in increased expression of HSPA8 mRNA (PMID 34911549)
- [Air Pollutants results in increased abundance of [Ozone co-treated with the compound]] which results in decreased expression of HSPG2 mRNA (PMID 34911549)
- [Air Pollutants results in increased abundance of [Ozone co-treated with the compound]] which results in decreased expression of HUNK mRNA (PMID 34911549)
- [Air Pollutants results in increased abundance of [Ozone co-treated with the compound]] which results in decreased expression of HVCN1 mRNA (PMID 34911549)
- [Air Pollutants results in increased abundance of [Ozone co-treated with the compound]] which results in decreased expression of HYAL1 mRNA (PMID 34911549)
- [Air Pollutants results in increased abundance of [Ozone co-treated with the compound]] which results in decreased expression of HYAL2 mRNA (PMID 34911549)
- [Air Pollutants results in increased abundance of [Ozone co-treated with the compound]] which results in increased expression of HYLS1 mRNA (PMID 34911549)
- [Air Pollutants results in increased abundance of [Ozone co-treated with the compound]] which results in decreased expression of ICA1 mRNA (PMID 34911549)
- [Air Pollutants results in increased abundance of [Ozone co-treated with the compound]] which results in decreased expression of ICAM2 mRNA (PMID 34911549)
- [Air Pollutants results in increased abundance of the compound] which results in decreased expression of ID1 mRNA (PMID 34911549)
- [Air Pollutants results in increased abundance of [Ozone co-treated with the compound]] which results in decreased expression of ID3 mRNA (PMID 34911549)
- [Air Pollutants results in increased abundance of [Ozone co-treated with the compound]] which results in decreased expression of IDH3A mRNA (PMID 34911549)
- [Air Pollutants results in increased abundance of the compound] which results in decreased expression of IDH3A mRNA (PMID 34911549)
- [Air Pollutants results in increased abundance of [Ozone co-treated with the compound]] which results in decreased expression of IDO1 mRNA (PMID 34911549)
- [Air Pollutants results in increased abundance of [Ozone co-treated with the compound]] which results in decreased expression of IFFO1 mRNA (PMID 34911549)
- [Air Pollutants results in increased abundance of [Ozone co-treated with the compound]] which results in decreased expression of IFI203 mRNA (PMID 34911549)
- [Air Pollutants results in increased abundance of [Ozone co-treated with the compound]] which results in decreased expression of IFI204 mRNA (PMID 34911549)
- [Air Pollutants results in increased abundance of [Ozone co-treated with the compound]] which results in decreased expression of IFI206 mRNA (PMID 34911549)
- [Air Pollutants results in increased abundance of [Ozone co-treated with the compound]] which results in decreased expression of IFI208 mRNA (PMID 34911549)
- [Air Pollutants results in increased abundance of [Ozone co-treated with the compound]] which results in decreased expression of IFI209 mRNA (PMID 34911549)
- [Air Pollutants results in increased abundance of [Ozone co-treated with the compound]] which results in decreased expression of IFI213 mRNA (PMID 34911549)
- [Air Pollutants results in increased abundance of [Ozone co-treated with the compound]] which results in decreased expression of IFI214 mRNA (PMID 34911549)
- [Air Pollutants results in increased abundance of [Ozone co-treated with the compound]] which results in decreased expression of IFI27L2A mRNA (PMID 34911549)
- [Air Pollutants results in increased abundance of [Ozone co-treated with the compound]] which results in decreased expression of IFI47 mRNA (PMID 34911549)
- [Air Pollutants results in increased abundance of the compound] which results in increased expression of IFIH1 mRNA (PMID 34911549)
- [Air Pollutants results in increased abundance of [Ozone co-treated with the compound]] which results in decreased expression of IFIT1 mRNA (PMID 34911549)
- [Air Pollutants results in increased abundance of [Ozone co-treated with the compound]] which results in increased expression of IFIT1BL1 mRNA (PMID 34911549)
- [Air Pollutants results in increased abundance of [Ozone co-treated with the compound]] which results in increased expression of IFIT3 mRNA (PMID 34911549)
- [Air Pollutants results in increased abundance of [Ozone co-treated with the compound]] which results in decreased expression of IFITM10 mRNA (PMID 34911549)
- [Air Pollutants results in increased abundance of the compound] which results in increased expression of IFITM6 mRNA (PMID 34911549)
- [Air Pollutants results in increased abundance of [Ozone co-treated with the compound]] which results in increased expression of IFRD1 mRNA (PMID 34911549)
- [Air Pollutants results in increased abundance of [Ozone co-treated with the compound]] which results in increased expression of IFRD2 mRNA (PMID 34911549)
- [Air Pollutants results in increased abundance of [Ozone co-treated with the compound]] which results in increased expression of IFT22 mRNA (PMID 34911549)
- [Air Pollutants results in increased abundance of [Ozone co-treated with the compound]] which results in increased expression of IFT25 mRNA (PMID 34911549)
- [Air Pollutants results in increased abundance of [Ozone co-treated with the compound]] which results in increased expression of IFT46 mRNA (PMID 34911549)
- [Air Pollutants results in increased abundance of [Ozone co-treated with the compound]] which results in increased expression of IFT56 mRNA (PMID 34911549)
- [Air Pollutants results in increased abundance of [Ozone co-treated with the compound]] which results in increased expression of IFT70A1 mRNA (PMID 34911549)
- [Air Pollutants results in increased abundance of [Ozone co-treated with the compound]] which results in increased expression of IFT70B mRNA (PMID 34911549)
- [Air Pollutants results in increased abundance of [Ozone co-treated with the compound]] which results in increased expression of IFT74 mRNA (PMID 34911549)
- [Air Pollutants results in increased abundance of [Ozone co-treated with the compound]] which results in increased expression of IFT80 mRNA (PMID 34911549)
- [Air Pollutants results in increased abundance of [Ozone co-treated with the compound]] which results in increased expression of IFTAP mRNA (PMID 34911549)
- [the compound results in increased abundance of Particulate Matter] which results in increased expression of IGF1R mRNA (PMID 37981204)
- [Air Pollutants results in increased abundance of [Ozone co-treated with the compound]] which results in increased expression of IGF2BP1 mRNA (PMID 34911549)
- [Air Pollutants results in increased abundance of [Ozone co-treated with the compound]] which results in decreased expression of IGFBP2 mRNA (PMID 34911549)
- [Air Pollutants results in increased abundance of [Ozone co-treated with the compound]] which results in decreased expression of IGFBP3 mRNA (PMID 34911549)
- [Air Pollutants results in increased abundance of [Ozone co-treated with the compound]] which results in decreased expression of IGFBP6 mRNA (PMID 34911549)
- [Air Pollutants results in increased abundance of [Ozone co-treated with the compound]] which results in decreased expression of IGHD mRNA (PMID 34911549)
- [Air Pollutants results in increased abundance of [Ozone co-treated with the compound]] which results in decreased expression of IGHV14-2 mRNA (PMID 34911549)
- [Air Pollutants results in increased abundance of [Ozone co-treated with the compound]] which results in decreased expression of IGHV7-1 mRNA (PMID 34911549)
- [Air Pollutants results in increased abundance of [Ozone co-treated with the compound]] which results in decreased expression of IGKV1-110 mRNA (PMID 34911549)
- [Air Pollutants results in increased abundance of [Ozone co-treated with the compound]] which results in decreased expression of IGKV12-46 mRNA (PMID 34911549)
- [Air Pollutants results in increased abundance of [Ozone co-treated with the compound]] which results in decreased expression of IGKV14-111 mRNA (PMID 34911549)
- [Air Pollutants results in increased abundance of [Ozone co-treated with the compound]] which results in decreased expression of IGKV15-103 mRNA (PMID 34911549)
- [Air Pollutants results in increased abundance of [Ozone co-treated with the compound]] which results in decreased expression of IGKV5-43 mRNA (PMID 34911549)
- [Air Pollutants results in increased abundance of [Ozone co-treated with the compound]] which results in decreased expression of IGKV6-17 mRNA (PMID 34911549)
- [Air Pollutants results in increased abundance of [Ozone co-treated with the compound]] which results in decreased expression of IGKV6-23 mRNA (PMID 34911549)
- [Air Pollutants results in increased abundance of [Ozone co-treated with the compound]] which results in decreased expression of IGKV6-32 mRNA (PMID 34911549)
- [Air Pollutants results in increased abundance of [Ozone co-treated with the compound]] which results in decreased expression of IGKV8-24 mRNA (PMID 34911549)
- [Air Pollutants results in increased abundance of [Ozone co-treated with the compound]] which results in decreased expression of IGLC2 mRNA (PMID 34911549)
- [Air Pollutants results in increased abundance of [Ozone co-treated with the compound]] which results in decreased expression of IGLV1 mRNA (PMID 34911549)
- [Air Pollutants results in increased abundance of [Ozone co-treated with the compound]] which results in decreased expression of IGSF10 mRNA (PMID 34911549)
- [Air Pollutants results in increased abundance of [Ozone co-treated with the compound]] which results in increased expression of IGSF11 mRNA (PMID 34911549)
- [the compound results in increased abundance of Particulate Matter] which results in increased expression of IGSF3 mRNA (PMID 37981204)
- [Air Pollutants results in increased abundance of [Ozone co-treated with the compound]] which results in decreased expression of IGSF6 mRNA (PMID 34911549)
- [Air Pollutants results in increased abundance of the compound] which results in increased expression of IGSF6 mRNA (PMID 34911549)
- [Air Pollutants results in increased abundance of [Ozone co-treated with the compound]] which results in decreased expression of IGTP mRNA (PMID 34911549)
- Ozone promotes the reaction [the compound results in increased phosphorylation of IKBKB protein] (PMID 27570198)
- [Air Pollutants results in increased abundance of [Ozone co-treated with the compound]] which results in decreased expression of IKZF1 mRNA (PMID 34911549)
- [Air Pollutants results in increased abundance of [Ozone co-treated with the compound]] which results in decreased expression of IKZF3 mRNA (PMID 34911549)
- [Air Pollutants results in increased abundance of [Ozone co-treated with the compound]] which results in decreased expression of IL10RA mRNA (PMID 34911549)
- [Air Pollutants results in increased abundance of [Ozone co-treated with the compound]] which results in increased expression of IL11 mRNA (PMID 34911549)
- [Air Pollutants results in increased abundance of [Ozone co-treated with the compound]] which results in increased expression of IL13 mRNA (PMID 34911549)
- [Air Pollutants results in increased abundance of [Ozone co-treated with the compound]] which results in increased expression of IL13 protein (PMID 34911549)
- [the compound co-treated with Ozone] results in increased expression of IL13 mRNA (PMID 36303316)
- [the compound co-treated with Ozone] results in increased expression of IL13RA1 mRNA (PMID 36303316)
- [the compound co-treated with Ozone] results in increased expression of IL13RA2 mRNA (PMID 36303316)
- [Air Pollutants results in increased abundance of [Ozone co-treated with the compound]] which results in decreased expression of IL15RA mRNA (PMID 34911549)
- [Air Pollutants results in increased abundance of [Ozone co-treated with the compound]] which results in decreased expression of IL16 mRNA (PMID 34911549)
- [Air Pollutants results in increased abundance of [Ozone co-treated with the compound]] which results in increased expression of IL17RA mRNA (PMID 34911549)
- [Air Pollutants results in increased abundance of the compound] which results in increased expression of IL17RA mRNA (PMID 34911549)
- [Air Pollutants results in increased abundance of [Ozone co-treated with the compound]] which results in decreased expression of IL17RC mRNA (PMID 34911549)
- [Air Pollutants results in increased abundance of [Ozone co-treated with the compound]] which results in decreased expression of IL17RD mRNA (PMID 34911549)
- [Air Pollutants results in increased abundance of the compound] which results in increased expression of IL18RAP mRNA (PMID 34911549)
- [Air Pollutants results in increased abundance of [Ozone co-treated with the compound]] which affects the expression of IL1B mRNA (PMID 34911549)
- [Air Pollutants results in increased abundance of [Ozone co-treated with the compound]] which results in increased expression of IL1B protein (PMID 34911549)
- [Air Pollutants results in increased abundance of the compound] which results in increased expression of IL1B mRNA (PMID 34911549)
- Ozone promotes the reaction [the compound results in increased expression of IL1B mRNA] (PMID 27570198)
- Ozone promotes the reaction [the compound results in increased secretion of IL1B protein] (PMID 27570198)
- [the compound co-treated with Ozone] results in increased expression of IL1B mRNA (PMID 36303316)
- Y 27632 inhibits the reaction [the compound results in increased expression of IL1B protein] (PMID 33792148)
- [Air Pollutants results in increased abundance of [Ozone co-treated with the compound]] which results in increased expression of IL1R2 mRNA (PMID 34911549)
- [Air Pollutants results in increased abundance of the compound] which results in increased expression of IL1R2 mRNA (PMID 34911549)
- [Air Pollutants results in increased abundance of [Ozone co-treated with the compound]] which results in decreased expression of IL1RL1 mRNA (PMID 34911549)
- [Air Pollutants results in increased abundance of [Ozone co-treated with the compound]] which results in increased expression of IL1RL2 mRNA (PMID 34911549)
- [Air Pollutants results in increased abundance of [Ozone co-treated with the compound]] which results in increased expression of IL1RN mRNA (PMID 34911549)
- [Air Pollutants results in increased abundance of [Ozone co-treated with the compound]] which results in increased expression of IL24 mRNA (PMID 34911549)
- [Air Pollutants results in increased abundance of [Ozone co-treated with the compound]] which results in decreased expression of IL2RB mRNA (PMID 34911549)
- [Air Pollutants results in increased abundance of [Ozone co-treated with the compound]] which results in decreased expression of IL2RG mRNA (PMID 34911549)
- [Air Pollutants results in increased abundance of [Ozone co-treated with the compound]] which results in increased expression of IL33 mRNA (PMID 34911549)
- [Air Pollutants results in increased abundance of the compound] which results in increased expression of IL33 mRNA (PMID 34911549)
- Ozone promotes the reaction [the compound results in increased expression of IL33 mRNA] (PMID 27570198)
- Ozone promotes the reaction [the compound results in increased secretion of IL33 protein] (PMID 27570198)
- [the compound co-treated with Ozone] results in increased expression of IL33 mRNA (PMID 36303316)
- [Air Pollutants results in increased abundance of the compound] which results in increased expression of IL36G mRNA (PMID 34911549)
- [Air Pollutants results in increased abundance of [Ozone co-treated with the compound]] which results in increased expression of IL4RA mRNA (PMID 34911549)
- [Air Pollutants results in increased abundance of [Ozone co-treated with the compound]] which results in increased expression of IL6 mRNA (PMID 34911549)
- [Air Pollutants results in increased abundance of [Ozone co-treated with the compound]] which results in increased expression of IL6 protein (PMID 34911549)
- [Air Pollutants results in increased abundance of the compound] which results in increased expression of IL6 mRNA (PMID 34911549)
- Ozone promotes the reaction [the compound results in increased expression of IL6 mRNA] (PMID 27570198)
- Ozone promotes the reaction [the compound results in increased secretion of IL6 protein] (PMID 27570198)
- [the compound co-treated with Ozone] results in increased expression of IL6 mRNA (PMID 36303316)
- TNF gene mutant form promotes the reaction [the compound results in increased expression of IL6 mRNA] (PMID 15798890)
- Y 27632 inhibits the reaction [the compound results in increased expression of IL6 protein] (PMID 33792148)
- [Air Pollutants results in increased abundance of [Ozone co-treated with the compound]] which results in decreased expression of IL7R mRNA (PMID 34911549)
- [Air Pollutants results in increased abundance of [Ozone co-treated with the compound]] which results in increased expression of IMPA2 mRNA (PMID 34911549)
- [Air Pollutants results in increased abundance of [Ozone co-treated with the compound]] which results in decreased expression of IMPACT mRNA (PMID 34911549)
- [Air Pollutants results in increased abundance of [Ozone co-treated with the compound]] which results in decreased expression of IMPDH1 mRNA (PMID 34911549)
- [Air Pollutants results in increased abundance of [Ozone co-treated with the compound]] which results in decreased expression of INAFM1 mRNA (PMID 34911549)
- [Air Pollutants results in increased abundance of [Ozone co-treated with the compound]] which results in increased expression of INAVA mRNA (PMID 34911549)
- [Air Pollutants results in increased abundance of [Ozone co-treated with the compound]] which results in increased expression of INCENP mRNA (PMID 34911549)
- [Air Pollutants results in increased abundance of [Ozone co-treated with the compound]] which results in increased expression of INHBA mRNA (PMID 34911549)
- [Air Pollutants results in increased abundance of [Ozone co-treated with the compound]] which results in decreased expression of INKA1 mRNA (PMID 34911549)
- [Air Pollutants results in increased abundance of [Ozone co-treated with the compound]] which results in decreased expression of INMT mRNA (PMID 34911549)
- [Air Pollutants results in increased abundance of [Ozone co-treated with the compound]] which results in increased expression of INO80B mRNA (PMID 34911549)
- [Air Pollutants results in increased abundance of [Ozone co-treated with the compound]] which results in decreased expression of INPP4A mRNA (PMID 34911549)
- [Air Pollutants results in increased abundance of [Ozone co-treated with the compound]] which results in decreased expression of INPP5A mRNA (PMID 34911549)
- [Air Pollutants results in increased abundance of [Ozone co-treated with the compound]] which results in decreased expression of INPP5D mRNA (PMID 34911549)
- [Air Pollutants results in increased abundance of [Ozone co-treated with the compound]] which results in decreased expression of INPP5K mRNA (PMID 34911549)

Compound: Soot (MeSH D053260)
